carbon catabolite-derepressing protein kinase
KEGG ortholog K12761
Symbol: SNF1
EC: 2.7.11.1

[Pathways]
Meiosis - yeast (map04113)
Autophagy - yeast (map04138)

[Functional classification]
KEGG Orthology (KO) > Brite Hierarchies > Protein families: metabolism > Protein kinases
Enzymes > 2. Transferases > 2.7  Transferring phosphorus-containing groups > 2.7.11  Protein-serine/threonine kinases > 2.7.11.1  non-specific serine/threonine protein kinase
Protein kinases > Serine/threonine kinases: CAMK group > CAMKL family

[Genes in model organisms]
Saccharomyces cerevisiae (budding yeast): SNF1
Schizosaccharomyces pombe (fission yeast): ssp2

[Cross-references]
GO: 0004679

[References]
Purnapatre K et al. The CLN3/SWI6/CLN2 pathway and SNF1 act sequentially to regulate meiotic initiation in Saccharomyces cerevisiae. Genes Cells 7:675-91 (2002) doi:10.1046/j.1365-2443.2002.00551.x
Lo WS et al. Histone H3 phosphorylation can promote TBP recruitment through distinct promoter-specific mechanisms. EMBO J 24:997-1008 (2005) doi:10.1038/sj.emboj.7600577
